Reaction: (-)-menthone:NADP+ oxidoreductase
KEGG reaction R06419

[Equation]
Pulegone + NADPH + H+ <=> (-)-Menthone + NADP+

[Compounds]
  NADPH (C00005, C21H30N7O17P3)
  NADP+ (C00006, C21H29N7O17P3)
  H+ (C00080, H)
  (-)-Menthone (C00843, C10H18O)
  Pulegone (C09893, C10H16O)

[Substrate-product pairs]
  NADPH / NADP+ (RC00001)
  (-)-Menthone / Pulegone (RC01510)

[Pathways]
  Monoterpenoid biosynthesis (map00902)
  Biosynthesis of secondary metabolites (map01110)

[Enzymes]
  (+)-pulegone reductase (EC 1.3.1.81)

[Orthologs]
  (+)-pulegone reductase (K15092)

[Cross-references]
  RHEA: 25644
